Wnt signaling, NetPath
Organism: Homo sapiens. WikiPathways WP363.
Classified as: Wnt signaling, canonical pathway; Wnt signaling pathway

WNT signal, through the canonical pathway, controls cell fate determination and through the non-canonical pathway controls cell movement and tissue polarity. The name "wnt" is a fusion of two terms, wg derived from the Drosophila gene wingless (wg) and int derived from the proto-oncogene integration-1, which is the mammalian homolog of wg. ß-catenin is the key regulated effector of Wnt, involved in canonical signaling . Free ß-catenin is bound by a multiprotein "destruction complex". The ß-catenin destruction complex is comprised of ß-catenin, scaffold proteins (APC, AXIN) and serine/threonine kinases that phosphorylate ß-catenin casein kinase 1 (CSNK1A1, CSNK1D, CSNK1E, CSNK1G1) and GSK3B. The sequential phosphorylation of ß-catenin by casein kinase 1 and GSK3 is recognised by an SCF-class E3-ubiquitin ligase, which targets it for polyubiquitination and proteosomal destruction. Canonical WNT signals are transduced through a two-part receptor, a seven-transmembrane Frizzled (FZD) and low density lipoprotein receptor-related protein 5/6 (LRP5/LRP6) to a ß-catenin (CTNNB1) signaling cascade. On recruitment of deshevelled (DVL1) to FZD and AXIN to LRP6, ß-catenin destruction complex disassembles leading to its stabilization and nuclear accumulation. Nuclear ß-catenin binds to T-cell factor/lymphoid enhancer factor (TCF/LEF) family of transcription factors and Legless family docking protein, BCL9. These activate the transcription of Wnt target genes CCND1, MYC. Non-canonical WNT signaling diverges downstream after being transduced through FZD family receptors and co-receptors, ROR2 and RYK. This pathway does not involve ß-catenin-mediated gene expression. Small G proteins such as RAC1, RHOA and downstream effectors of RAC including JNK are DVL-dependant effector molecules of the non-canonical pathway. These have been implicated in cytoskeletal rearrangement, dendrite growth and control of cell polarity and orientation. Nemo-like kinase (NLK) and nuclear factor of activated T cells (NFAT) are Ca2+-dependant effectors of the non-canonical pathway. NLK inhibits canonical pathway by phosphorylation of TCF/LEF family transcription factors. NFAT transcription factor is implicated in convergent extension during early embryogenesis and carcinogenic metastasis.
  
Please access this pathway at NetSlim database.

If you use this pathway, please cite the following paper:
Kandasamy, K., Mohan, S. S., Raju, R., Keerthikumar, S., Kumar, G. S. S., Venugopal, A. K., Telikicherla, D., Navarro, J. D., Mathivanan, S., Pecquet, C., Gollapudi, S. K., Tattikota, S. G., Mohan, S., Padhukasahasram, H., Subbannayya, Y., Goel, R., Jacob, H. K. C., Zhong, J., Sekhar, R., Nanjappa, V., Balakrishnan, L., Subbaiah, R., Ramachandra, Y. L., Rahiman, B. A., Prasad, T. S. K., Lin, J., Houtman, J. C. D., Desiderio, S., Renauld, J., Constantinescu, S. N., Ohara, O., Hirano, T., Kubo, M., Singh, S., Khatri, P., Draghici, S., Bader, G. D., Sander, C., Leonard, W. J. and Pandey, A. (2010). NetPath: A public resource of curated signal transduction pathways.  Genome Biology . 11:R3.

This pathway is part the CPTAC Assay Portal.

Steps of the pathway (the order is not curated; it follows the arrows of the diagram):
1. LRP6 -> DVL1 {P} (dashed line; The dynamic polymerization of Dvl correlates with its ability to activate Wnt/β-catenin signaling. Dvl is recruited by Fz via its PDZ domain and oligomerizes via its DIX domain at the plasma membrane)
2. DVL1 {P} -> GCKR
3. DVL1 {P} -> FRAT1 (FRAT1 interacts with DVL1 and stabilizes beta-catenin in COS-7 cells.)
4. GCKR -> AKT1
5. GCKR -> GSK3B (with AKT1)
6. GSK3B -> LRP6 (Wnt stimulates the phosphorylation of LRP6 by GSK3A/B at Ser 1490, Ser 1590, Ser 1607, Thr 1530 and Thr 1572)
7. GSK3B -> TSC1
8. TSC1 -> TSC2 (On WNT stimulation, phosphorylation of TSC1 by GSK3 affects TSC1-TSC2 interaction in HEK 293T cells and in vitro.)
9. TSC2 -| MTOR (Wnt inhibits GSK3-mediated phosphorylation of TSC2, a tumor suppressor which negatively regulates mTOR,thereby activating mTOR-mediated translational regulation in tumorigenesis.)
10. FRAT1 -> AXIN1
11. AXIN1 -> LRP6 (On WNT1 stimulation LRP6 interacts with AXIN1 in Human HEK293 cells.)
12. AXIN1 -> DVL2
13. DVL2 -> ARRB2
14. DVL2 -> TSC1 (On WNT stimulation, DVL2 interacts with TSC1 in HEK293T cells.)
15. ROR2 -> PI4K2A (dashed line)
16. (DVL1 {P}, DVL1) -| (AXIN1, APC, GSK3A {P}, GSK3B)
17. (AXIN1, APC, GSK3A {P}, GSK3B) -> CTNNB1 (Interaction between GSK3B and CTNNB1_APC.; GSK-3 beta forms a complex with AXIN and beta-catenin and can block signaling induced by WNT)
18. CTNNB1 -> CTNNB1 (dashed line; On stimulation with WNT3A, CTNNB1 translocates from cytosol to nucleus in Mouse C3H10T1/2, Human HEK293,Human mesenchymal stem cells, Human preosteoblasts and Human primary myeloma cells, rat oval cell line WB-F344, rat heart cell line H9C2,Human osteoblasts and Mouse NIH3T3 cells.)
19. DVL1 -> PI4K2A
20. DVL1 -> RAC1 (On WNT1 stimulation, DVL1 interacts with RAC in HEK293T cells)
21. (CSNK1E, CSNK1A1, CSNK1D, CSNK1G1) -> LRP6
22. (CSNK1E, CSNK1A1, CSNK1D, CSNK1G1) -> (AXIN1, APC, GSK3A {P}, GSK3B)
23. PIP5K1B -> PIP2 (dashed line; Dvl can stimulate the formation of PIP2 by sequential actions of PI4K2A and PIP5K1B. Both PDZ and DEP domains could interact with PI4K2A, whereas the DIX domain binds to and activates PIP5K1B. The three proteins form a ternary complex upon WNT3A stimulation. The resultant PIP2 is required for WNT3A-induced clustering and phosphorylation of LRP6 in HEK 293T cells.)
24. PIP2 -> Ca (dashed line)
25. MAPK1 -> DVL3 (Wnt1 induces the phosphorylation of DVL3 by PAR-1 beta in CHO cells)
26. DVL3 -> (AXIN1, APC, GSK3A {P}, GSK3B) (On WNT3A stimulation, DVL3 interacts with AXIN1 in NIH-3T3 cells.)
27. RHOA -> MAPK8 {P} (dashed line)
28. release -> MAP3K7 (dashed line)
29. MAP3K7 -> MAP3K7
30. MAP3K7 -> MAP3K7 {P} (dashed line; On WNT1 stimulation, MAP3K7 translocates from cytoplasm to nucleus in CV-1 cells.)
31. MAP3K7 {P} -> NLK
32. NLK -> NLK
33. NLK -| CTNNB1
34. PRKCA -> DVL2 (On WNT stimualtion, PKC alpha phosphorylates DVL-2 in HEK293 cells.; On WNT stimualtion, PKC beta phosphorylates DVL-2 in HEK293 cells.; On WNT stimualtion, PKC gamma phosphorylates DVL-2 in HEK293 cells.)
35. LEF1 drives transcription or translation of TEK RNA (this step -> CCND1 RNA (transcription/translation); this step -> MYC RNA (transcription/translation); this step -> AXIN2 RNA (transcription/translation))

Also drawn, without a connecting line: LRP5; PPARG

Gene products (51): DVL3, AKT1, FRAT1, LRP6, MAPK1, GJA1, CSNK1E, AXIN1, ARRB2, TCF3, CSNK1A1, GCKR, DVL1, RHOA, CSNK1D, CSNK1G1, LEF1, CTBP1, MYC, CTNNB1, CCND1, TEK, AXIN2, PI4K2A, APC, BCL9, CDK6, PRKCA, RYK, GSK3A, TSC1, MAP3K7, LRP5, RAC1, PIP5K1B, PPARG, PRKCB, DVL2, TCF7L2, PRKCG, NFATC2, MTOR, ROR1, SOX1, TCF4, GSK3B, ROR2, MAPK9, MAPK8, TSC2, NLK

Diagram labels: Legend; Protein; mRNA; Enzyme complex; Protein-protein interaction; Leads to through unknown mechanism; Positive regulation of gene expression; Negative regulation of gene expression; Auto catalysis; Acetylation; Deacetylation; Phosphorylation; Dephosphorylation; Sumoylation; Desumoylation; Ubiquitination; Deubiquitination; Methylation; Destruction complex; Demethylation; Palmitoylation; Proteolytic cleavage; Inhibition; Transport; Induced catalysis; Translocation; Plasma membrane; Cytoplasm; Extracellular; Endosome; Endoplasmic reticulum; Golgi apparatus; Mitochondrion; Nucleus
References:
- Kandasamy K et al. . PMID 20067622